Organism: Mus musculus
Source: PhosphoSitePlus regulatory sites

Modified sites with a known effect (1):
- Y237 phosphorylation: VNHLVALySQVPSAS | domain 7tm_1; TM | function: receptor recycling, altered | note: NT stimulation led to large intracellular vesicles under the plasma membrane in the Y238A mutant. | PMID 11801734

Protein: Ntsr2 (neurotensin receptor 2)
Protein type: GPCR, family 1; Membrane protein, integral; Membrane protein, multi-pass; Receptor, GPCR
UniProt: P70310
